Organism: Homo sapiens
Source: iPTMnet

Substrates (phosphorylation sites) (4):
- STAT2 (signal transducer and activator of transcription 2): Y690 (UniProt); PMID 7532278
- STAT4 (signal transducer and activator of transcription 4): Y693 (UniProt); PMID 10961885
- STAT5B (signal transducer and activator of transcription 5B): Y699 (UniProt); PMID 12411494
- STAT6 (signal transducer and activator of transcription 6): Y641 (UniProt); PMID 27796300

Enzyme: JAK
